The Small Polypeptide Toxin (AapA1) Family (TC 1.C.133)
=======================================================

Transporter Classification Database family. Class 1: Channels/Pores; subclass 1.C: Pore-Forming Toxins (Proteins and Peptides).

The Small Polypeptide Toxin (AapA1) Family This toxin family consists of toxins of 30 aas and 1 TMS that spans the membrane and forms pores. Its 3-d structure is known (PDB # 6GIG) (Nonin-Lecomte et al. 2021).